Candidate Homo sapiens genes, from OCR of the figure and alias matching: CD38, NAMPT, NNMT
Candidate Mus musculus genes, from OCR of the figure and alias matching: Cd38, nr, Nampt, Nnmt

Caption: NAD(H) recycles (not shown) in redox and dehydrogenase reactions and supplies mitochondria to generate ATP. Here we show consumption reactions and salvage pathways that conserve the supply of nicotinamide. When the dietary supply is poor, the ‘de novo’ pathway needs a dietary supply of tryptophan. ATP indicates adenosine triphosphate; NA, nicotinamide; NAD, nicotinamide adenine dinucleotide; NAD(H), nicotinamide adenine dinucleotide plus hydrogen; NAM, nicotinamide; NAMPT, nicotinamide phosphoribosyltransferase; NMN, nicotinamide mononucleotide; NMNAT, nicotinamide mononucleotide adenylyltransferase; NNMT, nicotinamide N-methyltransferase; NR, nicotinamide-riboside; PARP, poly(ADP-ribose) polymerase.
Paper: Nicotinamide and Demographic and Disease transitions: Moderation is Best. Adrian C Williams, et al. Int J Tryptophan Res. 2019;12:1178646919855940. PMC6610439, F11
Pathway figure: NAD(H) recycles (not shown) in redox and dehydrogenase reactions and supplies mitochondria to generate ATP
